# Corticosterone (made or released through CYP11B1)
Organism: Homo sapiens

Receptors in cell-cell communication lists:
1. NR3C1 (Glucocorticoid receptor): listed by CellPhoneDB v5; Signaling by Steroids; ligand-receptor
2. NR3C2 (Mineralocorticoid receptor): listed by CellPhoneDB v5; Signaling by Steroids; ligand-receptor; PMID 3037703